Organism: Roseobacter denitrificans (strain ATCC 33942 / OCh 114) (Erythrobacter sp. (strain OCh 114)) (Roseobacter denitrificans)

Member: Thymidylate synthase, gene thyA (RD1_1874), UniProt Q168V8, EC 2.1.1.45
  dUMP + (6R)-5,10-methylene-5,6,7,8-tetrahydrofolate = 7,8-dihydrofolate + dTMP [RHEA:12104]
  Location: Cytoplasm
  Function: Catalyzes the reductive methylation of 2'-deoxyuridine-5'-monophosphate (dUMP) to 2'-deoxythymidine-5'-monophosphate (dTMP) while utilizing 5,10-methylenetetrahydrofolate (mTHF) as the methyl donor and reductant in the reaction, yielding dihydrofolate (DHF) as a by-product. This enzymatic reaction provides an intracellular de novo source of dTMP, an essential precursor for DNA biosynthesis.
  Evidence for the pathway: by sequence model

Pathway: dTTP biosynthesis (pyrimidine metabolism) in Roseobacter denitrificans (strain ATCC 33942 / OCh 114) (Erythrobacter sp. (strain OCh 114)) (Roseobacter denitrificans).
